Pam(3)CSK(4) peptide
Homo sapiens, Comparative Toxicogenomics Database, MeSH C508075

Pam(3)CSK(4) peptide results in increased secretion of protein:
- CXCL10, IL10, IL1B, IL2, IL4, IL6, TGFB1, TNF (PMID 34740670)
- CXCL8 (PMID 20932985)

Pam(3)CSK(4) peptide results in increased expression of protein:
- CXCL8 (PMID 23236439)
- ISG15 (PMID 32796029)

Pam(3)CSK(4) peptide results in increased expression of mRNA:
- IFIT2, IFNB1 (PMID 32796029)

Interactions in context:
- [Cannabidiol co-treated with Pam(3)CSK(4) peptide] results in increased secretion of CCL2 protein (PMID 34740670)
- CD14 protein affects the reaction [Pam(3)CSK(4) peptide results in increased expression of IFIT2 mRNA] (PMID 32796029)
- CD14 protein affects the reaction [Pam(3)CSK(4) peptide results in increased expression of IFNB1 mRNA] (PMID 32796029)
- [Pam(3)CSK(4) peptide co-treated with Antigens, Bacterial co-treated with Poly I-C co-treated with Lipopolysaccharides co-treated with FSL-1 lipoprotein, synthetic co-treated with Imiquimod co-treated with Polyribonucleotides co-treated with ProMune] results in increased expression of CXCL10 protein (PMID 28655636)
- Particulate Matter inhibits the reaction [[Pam(3)CSK(4) peptide co-treated with Antigens, Bacterial co-treated with Poly I-C co-treated with Lipopolysaccharides co-treated with FSL-1 lipoprotein, synthetic co-treated with Imiquimod co-treated with Polyribonucleotides co-treated with ProMune] results in increased expression of CXCL10 protein] (PMID 28655636)
- Vehicle Emissions inhibits the reaction [[Pam(3)CSK(4) peptide co-treated with Antigens, Bacterial co-treated with Poly I-C co-treated with Lipopolysaccharides co-treated with FSL-1 lipoprotein, synthetic co-treated with Imiquimod co-treated with Polyribonucleotides co-treated with ProMune] results in increased expression of CXCL10 protein] (PMID 28655636)
- LRCH4 protein promotes the reaction [Pam(3)CSK(4) peptide results in increased expression of CXCL8 protein] (PMID 30523158)
- IFNAR2 protein affects the reaction [Pam(3)CSK(4) peptide results in increased expression of ISG15 protein] (PMID 32796029)
- [Acetylmuramyl-Alanyl-Isoglutamine co-treated with Pam(3)CSK(4) peptide co-treated with IFNG protein] results in increased expression of [IL12A protein binds to IL12B protein] (PMID 18490488)
- [Acetylmuramyl-Alanyl-Isoglutamine co-treated with Pam(3)CSK(4) peptide co-treated with IFNG protein] results in increased expression of IL12B protein (PMID 18490488)
- [Acetylmuramyl-Alanyl-Isoglutamine co-treated with Pam(3)CSK(4) peptide co-treated with IFNG protein] results in increased expression of [IL12B protein binds to IL23A protein] (PMID 18490488)
- resiquimod promotes the reaction [[Acetylmuramyl-Alanyl-Isoglutamine co-treated with Pam(3)CSK(4) peptide co-treated with IFNG protein] results in increased expression of [IL12A protein binds to IL12B protein]] (PMID 18490488)
- resiquimod promotes the reaction [[Acetylmuramyl-Alanyl-Isoglutamine co-treated with Pam(3)CSK(4) peptide co-treated with IFNG protein] results in increased expression of IL12B protein] (PMID 18490488)
- Cannabidiol inhibits the reaction [Pam(3)CSK(4) peptide results in increased secretion of IL1B protein] (PMID 34740670)
- dapansutrile inhibits the reaction [[Pam(3)CSK(4) peptide co-treated with lipopolysaccharide, E coli O55-B5] results in increased secretion of IL1B protein] (PMID 29378952)
- [Glucose co-treated with Pam(3)CSK(4) peptide] results in decreased expression of IL1B protein (PMID 20200188)
- NLRP3 protein affects the reaction [dapansutrile inhibits the reaction [[Pam(3)CSK(4) peptide co-treated with lipopolysaccharide, E coli O55-B5] results in increased secretion of IL1B protein]] (PMID 29378952)
- NLRP3 protein affects the reaction [[Pam(3)CSK(4) peptide co-treated with lipopolysaccharide, E coli O55-B5] results in increased secretion of IL1B protein] (PMID 29378952)
- [Pam(3)CSK(4) peptide co-treated with lipopolysaccharide, E coli O55-B5] results in increased secretion of IL1B protein (PMID 29378952)
- Cannabidiol promotes the reaction [Pam(3)CSK(4) peptide results in increased secretion of IL2 protein] (PMID 34740670)
- IRF3 protein affects the reaction [Pam(3)CSK(4) peptide results in increased expression of ISG15 protein] (PMID 32796029)
- MYD88 protein affects the reaction [Pam(3)CSK(4) peptide results in increased expression of ISG15 protein] (PMID 32796029)
- Cannabidiol promotes the reaction [Pam(3)CSK(4) peptide results in increased secretion of TNF protein] (PMID 34740670)
- [Glucose co-treated with Pam(3)CSK(4) peptide] results in decreased expression of TNF protein (PMID 20200188)

Effects on cell and tissue processes:
- Cannabidiol promotes the reaction [Pam(3)CSK(4) peptide results in increased interleukin-12 production], in Monocytes (PMID 34740670)
- Pam(3)CSK(4) peptide results in increased interleukin-12 production, in Monocytes (PMID 34740670)
- [Tetrachlorodibenzodioxin results in increased macrophage differentiation] inhibits the reaction [Pam(3)CSK(4) peptide results in increased expression of ISG15 protein], in THP-1 Cells (PMID 32796029)
